EC 2.7.1.137: phosphatidylinositol 3-kinase (BRENDA) (part 8 of 10)
Reaction: ATP + 1-phosphatidyl-1D-myo-inositol = ADP + 1-phosphatidyl-1D-myo-inositol 3-phosphate

Protein in Bos taurus: studied in [Shibasaki 1991, Morgan 1990, Fry 1992, Shibasaki 1993, Gout 1992, Ruiz-Larrea 1993, Berggren 1993, Chakravorty 1993, End 1993, Sato 1996, Collett 2007]; PIK3CA (P32871) [Hiles 1992]
Natural substrates and products in Bos taurus: enzyme plays an important role in the signalling of cell growth [Shibasaki 1993]; enzyme plays an important role in the signaling of cell growth [Shibasaki 1993]; receptor linked enzyme may generate a second-messenger signal [Ruiz-Larrea 1993]; enzyme might contribute to the antiproliferative activity of the antitumor ether lipid analogs [Berggren 1993]; PI 3-kinase activity is a necessary step in the regulation of bone resorption [Sato 1996]
Substrates and products in Bos taurus: ATP + 1-phosphatidylinositol -> ADP + phosphatidylinositol 3-phosphate [Shibasaki 1991, Morgan 1990, Fry 1992, Shibasaki 1993, Gout 1992, Ruiz-Larrea 1993, Hiles 1992, Berggren 1993, Chakravorty 1993, End 1993, Sato 1996]; ATP + phosphatidylinositol 4,5-bisphosphate -> ADP + phosphatidylinositol 3,4,5-trisphosphate (weak activity) [Morgan 1990]; ATP + phosphatidylinositol 4-phosphate -> ADP + phosphatidylinositol 3,4-bisphosphate (weak activity) [Morgan 1990]; ATP + 1-O-octadecyl-2-O-methyl-rac-3-glycerophospho-myo-inositol -> ADP + ? [Berggren 1993]
Metals and ions in Bos taurus: Ca2+ (CaCl2 stimulates enzyme forms PI3KI and PI3KII in absence of MnCl2. Half-maximal activation of PI3KI at 0.1 mM Ca2+, maximal activity at 1 mM, in presence of 10 mM MgCl2 further 2fold activation by 2 mM Ca2+. For PI3KII maximal activity is obtained in presence of 2 mM Ca2+, 1.6fold higher than that obtained in presence of 10 mM MgCl2) [Shibasaki 1991]; Mg2+ (maximal activation at 5 mM) [Shibasaki 1991]; Mg2+ (activation) [Shibasaki 1991, Morgan 1990]; Mn2+ (scarcely activates) [Shibasaki 1991]; Mg2+ (Km: 6.9 mM) [Morgan 1990]
Activators (+) in Bos taurus: phosphatidic acid (enhances activity more markedly for PI 3-kinase II than for PI 3-kinase I) [Shibasaki 1993]; insulin and IGF-I treatment increases phosphatidylinositol 3-kinase activity 4.5fold in aPY20 immunoprecipitation from whole cell lysates [Chakravorty 1993]
Inhibitors (-) in Bos taurus: Ca2+ (0.1 mM, 60% inhibition, in presence of 10 mM MgCl2) [Shibasaki 1991]; Dodecyl sucrose [Shibasaki 1991]; Nonidet P40 [Shibasaki 1991]; octylglucoside [Shibasaki 1991]; sodium cholate [Shibasaki 1991]; sodium deoxycholate [Shibasaki 1991]; Triton X-100 [Shibasaki 1991]; Mg2+ (inhibition above 2.5 mM, activation below) [Morgan 1990]; adenosine (above 0.1 mM) [Shibasaki 1993]; ADP (above 0.1 mM) [Shibasaki 1993]; AMP (above 0.1 mM) [Shibasaki 1993]; cardiolipin [Shibasaki 1993]; isoquercetin (PI 3-kinase I and PI 3-kinase II; strong inhibition of PI 3-kinase I and II, noncompetitive, apparent Ki value: 4 mM for PI 3-kinase I and 2.5 mM for PI 3-kinase II) [Shibasaki 1993]; phosphatidylcholine (strong inhibition of enzyme form PI3KII, weak inhibition of enzyme form PI3KI) [Shibasaki 1993]; quercetin (inhibition of PI 3-kinase I and II; PI 3-kinase I and PI 3-kinase II, non-competitive) [Shibasaki 1993]; 5'-p-fluorosulfonylbenzoyladenosine [Ruiz-Larrea 1993]; (+/-)-2-[hydroxy[tetrahydro-2-(octadecyloxy)methylfuran-2-yl]methoxyl]phosphinyloxy-N,N,N-trimethylethaniminium hydroxide [Berggren 1993]; 1-O-octadecyl-2-O-methyl-rac-3-glycerophospho-myo-inositol [Berggren 1993]; 1-O-octadecyl-2-O-methyl-rac-glycero-3-phosphocholine (noncompetitive with ATP) [Berggren 1993]; hexadecylphosphocholine [Berggren 1993]; LY301497 [Sato 1996]; Wortmannin [Sato 1996]
KM in Bos taurus: 0.034 mM for phosphatidylinositol (sonicated) [Morgan 1990]; 0.067 mM for ATP [Morgan 1990]
Specific activity in Bos taurus: 0.05 µmol/min/mg (dimeric enzyme form PI3KII) [Shibasaki 1991]; 0.25 µmol/min/mg (monomeric enzyme form PI3KI) [Shibasaki 1991]; 0.0017 µmol/min/mg [Morgan 1990]
Localisation in Bos taurus: cytosol [Shibasaki 1991, Ruiz-Larrea 1993]
Source tissue in Bos taurus: thymus [Shibasaki 1991, Shibasaki 1993]; brain [Morgan 1990, Fry 1992, Gout 1992, Ruiz-Larrea 1993, Hiles 1992, Berggren 1993]; corpus luteum [Chakravorty 1993]; vascular smooth muscle cell (activation of PI3K signaling is required for the inhibitory effect of Axl on mineral deposition) [Collett 2007]
Post-translational modification in Bos taurus: phosphoprotein (putative PI 3-kinase 85000 Da subunit is phosphorylated by pp60vscr) [Shibasaki 1993]; phosphoprotein (purified enzyme complex is highly phosphorylated on both subunits, dephosphorylation generates a deactivated complex) [Ruiz-Larrea 1993]; phosphoprotein (highly phosphorylated on both p85a and p110 subunits, and dephosphorylation generates a deactivated complex, indicating that phosphorylation is an important covalent modification of the complex and may modulate PtdIns 3-kinase activity) [Ruiz-Larrea 1993]
Subunits in Bos taurus: dimer (1 * 110000 + 1 * 85000, enzyme form PI3KII, SDS-PAGE) [Shibasaki 1991, Fry 1992, Ruiz-Larrea 1993]; monomer (1 * 110000, enzyme form PI3KI, SDS-PAGE) [Shibasaki 1991]; x * 85000, SDS-PAGE [Morgan 1990]; two types of PI 3-kinase a monomer form, PI 3-kinase I, and a heterodimeric form, PI 3-kinase II [Shibasaki 1993]; dimer (1 * 85000 + 1 * 110000) [Ruiz-Larrea 1993, Hiles 1992]; the 110000 Da subunit contains an ATP-binding site [Ruiz-Larrea 1993]; dimer (1 * 85000 + 1 * 124000, deduced from nucleotide sequence) [Hiles 1992]; dimer (1 * 110000 + 1 * 85000, SDS-PAGE) [End 1993]
Molecular weight in Bos taurus: 85000 Da (1 * 110000 + 1 * 85000, enzyme form PI3KII, SDS-PAGE) [Shibasaki 1991, Fry 1992, Ruiz-Larrea 1993]; 110000 Da (monomeric form PI3KI, gel filtration) [Shibasaki 1991]; 190000 Da (heterodimeric form PI3KII, gel filtration) [Shibasaki 1991]; 85000 Da (x * 85000, SDS-PAGE) [Morgan 1990]; 110000 Da (1 * 110000 + 1 * 85000, enzyme form PI3KII, SDS-PAGE) [Fry 1992, Ruiz-Larrea 1993]; 85000 Da (1 * 85000 + 1 * 110000) [Ruiz-Larrea 1993, Hiles 1992]; 110000 Da (1 * 85000 + 1 * 110000) [Ruiz-Larrea 1993, Hiles 1992]; 85000 Da (1 * 85000 + 1 * 124000, deduced from nucleotide sequence) [Hiles 1992]; 124000 Da (1 * 85000 + 1 * 124000, deduced from nucleotide sequence) [Hiles 1992]; 85000 Da (1 * 110000 + 1 * 85000, SDS-PAGE) [End 1993]; 110000 Da (1 * 110000 + 1 * 85000, SDS-PAGE) [End 1993]
pH optimum in Bos taurus: 7.5 (enzyme forms PI3KII and PI3KI) [Shibasaki 1991]
Cloning in Bos taurus: expression of the p85 subunit and a related p85beta protein by using baculovirus expression system [Gout 1992]; expression of the 110000 Da subunit in Sf9 insect cells and in COS-1 cells [Hiles 1992]; p110 expressed in insect cells possesses Pl3-kinase activity and associates with p85 alpha into an active p85 alpha-p110 complex that binds the activated colony-stimulating factor 1 receptor. p110 expressed in COS-1 cells is catalytically active only when complexed with p85 alpha [Hiles 1992]
Purification in Bos taurus: PI3KI, monomeric form [Shibasaki 1991, Shibasaki 1993]; PI3KII, heterodimeric form [Shibasaki 1991, Shibasaki 1993]; type I phosphatidylinositol kinase [Morgan 1990]; large scale [Ruiz-Larrea 1993]
Names used in Bos taurus: receptor-linked phosphatidylinositol 3-kinase [Ruiz-Larrea 1993]

Protein in Saccharomyces cerevisiae: TOR1 (P35169) [Huang 1996, Cafferkey 1993, Helliwell 1994]; VPS34 (P22543) [Herman 1990, Schu 1993, Backer 2016, Reidick 2017]; TOR2 (P32600) [Kunz 1993]; enzyme VPS34 and a PI3-K-related protein MEC1 [Alaimo 2005]
Natural substrates and products in Saccharomyces cerevisiae: enzyme is required for vacuolar protein sorting and vacuole segregation in Saccharomyces cerevisiae [Herman 1990]; the enzyme is essential for protein sorting [Schu 1993]; ATP + phosphatidylinositol-4,5-bisphosphate -> ADP + phosphatidylinositol-3,4,5-trisphosphate [Alaimo 2005]; ATP + phosphatidylinositol-4-phosphate -> ADP + phosphatidylinositol-3,4-bisphosphate [Alaimo 2005]; ATP + 1-phosphatidyl-1D-myo-inositol -> ADP + 1-phosphatidyl-1D-myo-inositol 3-phosphate [Backer 2016, Reidick 2017]
Substrates and products in Saccharomyces cerevisiae: ATP + 1-phosphatidylinositol -> ADP + phosphatidylinositol 3-phosphate [Huang 1996, Cafferkey 1993, Helliwell 1994, Herman 1990, Kunz 1993, Schu 1993]; ATP + 1-phosphatidyl-1D-myo-inositol -> ADP + 1-phosphatidyl-1D-myo-inositol 3-phosphate (phosphorylation of phosphatidylinositol at the 3'-position on the inositol ring) [Backer 2016]
Cofactors in Saccharomyces cerevisiae: ATP (binding site structure, a single conserved residue I670 of VPS34 and L2129 of PI3-K-related protein MEC1, termed the gatekeeper, controls the sensitivity to a wide range of small molecule inhibitors, inhibitor resistance id conferred by a large resiude at this position, e.g. isoleucine, whereas a small amino acid at this position like alanine, glycine, or threonine renders the enzyme sensitive for inhibition by small molecule drugs) [Alaimo 2005]; ATP [Backer 2016, Reidick 2017]
Metals and ions in Saccharomyces cerevisiae: Mg2+ [Alaimo 2005, Backer 2016]; Mg2+ (required) [Reidick 2017]
Function in Saccharomyces cerevisiae: evolution (vacuolar protein sorting 34 (Vps34) is a member of the phosphoinositide 3-kinase (PI3K) family of lipid kinases. Vps34 and its functions are highly conserved from yeast to mammals. The domain organization of Vps34 and Vps15 are highly conserved between yeast and humans) [Backer 2016]; metabolism (regulation by accessory proteins for Vps34 Complex I and II, and regulation of Vps34 complexes by phosphorylation during starvation, mechanisms, overview. In yeast, targeting of Vps34 to the pre-autophagosomal structure (PAS) requires Atg14 (although targeting of Vps15 to the PAS is Atg14-independent)) [Backer 2016]; domain organization of yeast Vps30, Atg14 and Vps38, structures of Complex I and II, crystal structure analysis of yeast Vps34 Complex II, overview [Backer 2016]; physiological function (the Class III phosphoinositide 3-kinase Vps34 (vacuolar protein sorting 34) plays important roles in endocytic trafficking, macroautophagy, phagocytosis, cytokinesis and nutrient sensing. Vps34 acts in a complex with a probable pseudokinase, Vps15, and signals to downstream effectors through the production of phosphatidylinositol 3-phosphate (PI[3]P). This lipid supplies a binding site for proteins containing appropriate lipid-binding domains, e.g. FYVE [Fab1, YOTB, Vac1, EEA1 (early endosomal antigen 1)] and PX (Phox homology) domain. Vps34 is recruited by the binding of the WD40 domain of Vps15 to activated Rab5. Production of PI[3]P synergizes with Rab5 in the recruitment of EEA1 and Rabenosyn5 to drive endosomal tethering and fusion. Vps34-Vps15 also binds to Rab7 in late endosomess. Vps34 acts in tetrameric complexes containing Vps15, Beclin-1 and either Atg14 (Vps34 complex I) or UVRAG (Vps34 complex II). Vps34 acts by producing PI[3]P in intracellular membranes. Vps34 regulates the fusion and maturation of Rab5-positive early endosomes (EE) and their maturation into Rab7-positive late endosomes (LE). PI[3]P produced by Vps34 recruits the retromer complex, which mediates endosome to Golgi retrograde trafficking, and the ESCRT complex, which produces ILVs in multivesicular bodies (MVB). Vps34 is recruited to phagosomes after sealing to direct phagosomal maturation. It functions in the endoplasmic reticulum and in maturing autophagosomes, where it drives autophagosomal initiation and maturation. Vps34 is required for the function of the Retromer complex, which drives the retrograde trafficking of endocytic cargo to the Golgi. Mechanisms of Vps34 regulation, e.g. by phosphorylation under nutrient-replete conditions or during growth factor stimulation) [Backer 2016]
Function in Saccharomyces cerevisiae: malfunction (the deletion of Vps34, Vps15 or Vps30 affects both autophagy and vacuolar protein sorting. The deletion of Vps34 or Vps15 results in a reduced mRNA production from G + C-rich coding sequences (CDS). Vps34 and Vps15 can enhance the efficiency of transcription elongation based on their physical proximity to nuclear pores and transcribed chromatin) [Reidick 2017]; metabolism (together with Vps34, Vps15 and Vps30 it forms the PIK3C3-Complex II, which is mainly found at endosomal membranes, modulation of PIK3C3 complex function through different subunit compositions, overview. The Vps15 kinase domain intercts with the Vps34 activation loop, which might regulate the activity of Vps34) [Reidick 2017]; physiological function (PI3K-III (or PIK3C3) represents the most conserved PI3K class. It is the sole PI3K in yeast and plants. The catalytic subunit of the PI3K complex is Vps34, which exclusively utilizes PtdIns as substrate. It phosphorylates PtdIns at the 3-hydoxyl group of the inositol ring in order to generate PtdIns3P. Class III phosphatidylinositol 3-kinase Vps34 (vacuolar protein sorting 34) catalyzes for the formation of the signaling lipid phosphatidylinositol-3-phopsphate, which is a central factor in the regulation of autophagy, endocytic trafficking and vesicular transport. The Vps15 kinase domain interacts with the Vps34 activation loop, which might regulate the activity of Vps34. Regulation of Vps34 function by G-protein signaling. Vps34 and Vps15 act as suppressors of Gpa1 (Galpha)-mediated transcriptional responses involved in pheromone signaling. Direct link between trimeric G-proteins and Vps34p function in yeast) [Reidick 2017]
Localisation in Saccharomyces cerevisiae: endoplasmic reticulum [Backer 2016]; endosome [Backer 2016, Reidick 2017]; phagosome [Backer 2016, Reidick 2017]; multivesicular body [Reidick 2017]; peroxisome [Reidick 2017]
Post-translational modification in Saccharomyces cerevisiae: no glycosylation [Herman 1990]
Variants in Saccharomyces cerevisiae: D2243E (site-directed mutagenesis, no functional complementation of a yeast enzyme-knockout mutant strain) [Alaimo 2005]; D749E (site-directed mutagenesis, no functional complementation of a yeast enzyme-knockout mutant strain) [Alaimo 2005]; I670A (site-directed mutagenesis, functional complementation of a yeast enzyme-knockout mutant strain) [Alaimo 2005]; I670G (site-directed mutagenesis, no functional complementation of a yeast enzyme-knockout mutant strain) [Alaimo 2005]; L2129A (site-directed mutagenesis, functional complementation of a yeast enzyme-knockout mutant strain) [Alaimo 2005]; L2129G (site-directed mutagenesis, functional complementation of a yeast enzyme-knockout mutant strain) [Alaimo 2005]
Subunits in Saccharomyces cerevisiae: domain organization of phosphatidylinositol 3-kinase class III (PIK3C3) complex subunits in Saccharomyces cerevisiae, overview [Reidick 2017]
Molecular weight in Saccharomyces cerevisiae: 95000 Da [Herman 1990]
pH optimum in Saccharomyces cerevisiae: 7.4 (assay at) [Alaimo 2005]
Temperature optimum in Saccharomyces cerevisiae: 22 °C (assay at room temperature) [Alaimo 2005]
Cloning in Saccharomyces cerevisiae: expression of wild-type VPS34 and PI3-K-related protein MEC1 in a enzyme-knockout mutant strain, functional complementation analysis, overview [Alaimo 2005]
Names used in Saccharomyces cerevisiae: the enzyme belongs to the PI3-K family [Alaimo 2005]; phosphoinositide 3-kinase [Alaimo 2005]; PI3-K [Alaimo 2005]; PI3-K-related protein MEC1 [Alaimo 2005]; VPS34 [Alaimo 2005, Backer 2016, Reidick 2017]; class III phosphoinositide 3-kinase [Backer 2016]; vacuolar protein sorting 34 [Backer 2016, Reidick 2017]; class III phosphatidylinositol 3-kinase [Reidick 2017]; lipid kinase Vps34 [Reidick 2017]

Protein in Arabidopsis thaliana: VPS34 (P42339) [Welters 1994, Lee 2020, Liu 2016b]; VPS34 (P42339) (PI3K is encoded by a single-copy gene, AtVPS34) [Lee 2008c]; gene VPS34 [Lee 2008d]; VPS34 (P42339) (gene AtVPS34) [Liu 2016a]
Natural substrates and products in Arabidopsis thaliana: ATP + 1-phosphatidyl-1D-myo-inositol -> ADP + 1-phosphatidyl-1D-myo-inositol 3-phosphate [Liu 2016a, Lee 2020, Liu 2016b]; PI3K binds to the V-ATPase subunit B2 (VHA-B2) in vitro and in vivo [Liu 2016a]
Substrates and products in Arabidopsis thaliana: ATP + 1-phosphatidylinositol -> ADP + phosphatidylinositol 3-phosphate [Welters 1994]
Cofactors in Arabidopsis thaliana: ATP [Liu 2016a, Lee 2020, Liu 2016b]
Metals and ions in Arabidopsis thaliana: Mg2+ (required) [Liu 2016a, Lee 2020, Liu 2016b]
Inhibitors (-) in Arabidopsis thaliana: LY294002 (a PI3Kspecific inhibitor, inhibition in vivo: in LY294002-treated root hair cells, endocytosis at the stage of final fusion of the late endosomes to the tonoplast is inhibited and ROS level decreases in a dose-dependent manner, overview) [Lee 2008d]; 1-((3-(4-octylphenyl)-1,2,4-oxadiazol-5-yl)methyl)guanidine (i.e. idelalisib) [Liu 2016a]; LY294002 (competes with ATP and binds to Lys residues in the ATP-binding pocket of PI3Ks) [Liu 2016a]; Wortmannin [Liu 2016a]; 3-Methyladenine (3-MA, a nonspecific inhibitor of PI 3-kinases) [Lee 2020]
Function in Arabidopsis thaliana: physiological function (phosphatidylinositol 3-kinase is essential for normal growth and is essential for vacuole reorganization and nuclear division during pollen development) [Lee 2008c]; physiological function (PI3K plays a role in root hair growth) [Lee 2008d]; evolution (PI3K type III is the only type of PI3K identified in plants) [Liu 2016a]; malfunction (treatment with PI3K inhibitors or downregulation of AtVPS34 gene expression further suppressed V-ATPase activation in methyl jasmonate-induced leaf senescence. Downregulation of PI3K activity accelerates methyl jasmonate-induced leaf senescence. Vacuolar pH and the stomatal aperture also increased in the pi3k mutant and in treatments with PI3K inhibitors) [Liu 2016a]; physiological function (phosphatidylinositol 3-kinase, PI3K, binds to VHA-B2 and promotes the activation of V-ATPase, resulting in vacuolar acidification and stomatal closure, thereby delaying methyl jasmonate-induced leaf senescence. PI3K is involved in the regulation of dark-induced senescence but does not function through the regulation of V-ATPase activity. PI3K regulates the activity of V-ATPase in MeJA-induced leaf senescence but not in dark-induced leaf senescence) [Liu 2016a]; malfunction (Arabidopsis thaliana pollen development is abnormal in knockout mutants for shared components of two VPS34 complexes (VPS34, VPS15, and ATG6/VPS30)) [Lee 2020]; in yeast and mammals, Vps34 homologues are found in at least two distinct PI 3-kinase complexes. The Vps34 complex I, consisting of Vps34, Vps15, autophagy-related 6 (Atg6)/Vps30, and Atg14, regulates an early step of autophagy at the site of autophagosome formation, whereas the Vps34 complex II containing Vps34, Vps15, Atg6/ Vps30, and Vps38 (or UVRAG in mammals) is involved in vacuolar protein sorting and localized to the endosome [Lee 2020]; malfunction (downregulation of PI3K activity accelerates leaf senescence induced by methyl jasmonate (MeJA) and suppresses the activation of vacuolar H+-ATPase (VATPase)) [Liu 2016b]; metabolism (PI3K type III plays a vital role in the trafficking of proteins to and from vacuoles. Interactions between VHA-B2 and PI3K are possibly promoted the translocation of VHA-B2 from the TNG to the vacuole and thus improve the assembly of V-ATPase, resulting in increased V-ATPase activity) [Liu 2016b]; physiological function (pivotal role of phosphatidylinositol 3-kinase in delaying of methyl jasmonate-induced leaf senescence. Phosphatidylinositol 3-kinase (PI3K) and its product PI3P are involved in plant development and stress responses. PI3K type III plays a vital role in the trafficking of proteins to and from vacuoles. The vacuolar acidification is regulated by the PI3K-V-ATPase pathway in the methyl jasmonate-induced leaf senescence) [Liu 2016b]
Expression in Arabidopsis thaliana: down-regulated (downregulation of PI3K activity accelerates leaf senescence induced by methyl jasmonate (MeJA) and suppresses the activation of vacuolar H+-ATPase (VATPase)) [Liu 2016b]
Localisation in Arabidopsis thaliana: endosome (late) [Lee 2020]; endosome [Liu 2016b]
Source tissue in Arabidopsis thaliana: pollen [Lee 2008c]; root hair [Lee 2008d]; leaf [Liu 2016a, Liu 2016b]; root [Lee 2020]; root tip [Lee 2020]; seed [Lee 2020]
Variants in Arabidopsis thaliana: the progeny of VPS34/vps34 heterozygous plants, harboring a T-DNA insertion, shows a segregation ratio of 1:1:0 for wild-type, heterozygous, and homozygous mutant plants, indicating a gametophytic defect. The abnormal segregation ratio is due to failure to transmit the mutant allele through the male gametophyte. A 2fold higher proportion of pollen grains in heterozygous plants are dead or show reduced numbers of nuclei compared to the wild-type, phenotype, overview. Pollen grains from VPS34/vps34 plants are defective in vacuolar reorganization following the first mitosis [Lee 2008c]; a homozygous VPS34 T-DNA insertional knockout mutant shows defects in the development of male gametophyte, while heterozygous mutants show reduced root hair with 50% reduced hair length compared to wild-type growth, phenotypes, overview [Lee 2008d]
Cloning in Arabidopsis thaliana: gene AtVPS34, genetic structure determination, sequence determination and genotyping, overview [Lee 2008c]
Names used in Arabidopsis thaliana: VPS34 [Lee 2008c, Lee 2008d, Lee 2020]; phosphatidylinositol 3-kinase [Liu 2016a, Lee 2020, Liu 2016b]; PI3K type III [Liu 2016a, Liu 2016b]; PI 3-kinase [Lee 2020]; vacuolar protein sorting 34 [Lee 2020]; PI3K [Liu 2016b]

Protein in Gallus gallus: studied in [Haefner 1995, Sato 1996, He 2008]; fowl [Ashizawa 2009]
Natural substrates and products in Gallus gallus: PI 3-kinase activity is a necessary step in the regulation of bone resorption [Sato 1996]
Substrates and products in Gallus gallus: ATP + 1-phosphatidylinositol -> ADP + phosphatidylinositol 3-phosphate [Haefner 1995, Sato 1996]
Cofactors in Gallus gallus: ATP [Ashizawa 2009]
Metals and ions in Gallus gallus: Ca2+ [He 2008]
Inhibitors (-) in Gallus gallus: LY301497 [Sato 1996]; Wortmannin [Sato 1996, He 2008]; LY 294002 [He 2008]; chelation of intracellular Ca2+ [He 2008]; LY294002 (i.e. 2-(4-morpholinyl)-8-phenyl-4H-1-benzopyran-4-one, a specific cell-permeable PI3-K inhibitor, inhibits spermatozoa motility at 40°C, not at 30°C, independent of and not reversable by Ca2+) [Ashizawa 2009]; LY303511, i.e. 2-(4-Piperazinyl)-8-phenyl-4H-1-benzopyran-4-one, is an inactive analogue of LY294002 [Ashizawa 2009]
Function in Gallus gallus: physiological function (PI3-K is involved in the intracellular signal transduction pathways in the regulation of fowl sperm motility, the calcium-regulated maintenance of flagellar movement, and in reversible temperature-dependent immobilization at 40°C, but PI3K is probably not involved in regulation of Ca2+ mobilization) [Ashizawa 2009]
Source tissue in Gallus gallus: embryo (fibroblasts) [Haefner 1995]; fibroblast (from embryo) [Haefner 1995]; osteoclast [Sato 1996]; HD-11 cell (chicken HD11 macrophage cell) [He 2008]; spermatozoon [Ashizawa 2009]
Subunits in Gallus gallus: dimer (1 * 85000, regulatory subunit, + 1 * 110000, catalytic subunit, SDS-PAGE) [Ashizawa 2009]
Molecular weight in Gallus gallus: 85000 Da (1 * 85000, regulatory subunit, + 1 * 110000, catalytic subunit, SDS-PAGE) [Ashizawa 2009]; 110000 Da (1 * 85000, regulatory subunit, + 1 * 110000, catalytic subunit, SDS-PAGE) [Ashizawa 2009]
pH optimum in Gallus gallus: 7.4 (assay at) [Ashizawa 2009]
Temperature optimum in Gallus gallus: 30-40 °C (assay at) [Ashizawa 2009]
Names used in Gallus gallus: phosphatidylinositol 3-kinase [He 2008]; PI3K [He 2008]; PI3-K [Ashizawa 2009]

Protein in Mammalia: class I isozymes, 2 subgroups Ia and Ib, subgroup Ia contains 3 isozymes alpha, beta, and gamma, different splicing variants of subunits [Anderson 2003]
Natural substrates and products in Mammalia: ATP + phosphatidylinositol 4,5-bisphosphate -> ADP + phosphatidylinositol 3,4,5-trisphosphate (class I enzyme, preferred substrate in vivo) [Anderson 2003]; the enzyme 3'-phosphorylates the inositol head group of membrane phosphoinositides, isozymes are subject to differential regulation and may play distinct roles in the cell, e.g. in cell survival, vesicle trafficking, cytoskeletal reorganization, and chemotaxis, the enzymeis involved in diverse signalling pathways, detailed schematic overview [Anderson 2003]
Substrates and products in Mammalia: ATP + phosphatidylinositol -> ADP + phosphatidylinositol 3-phosphate (class I enzyme) [Anderson 2003]; ATP + phosphatidylinositol 4,5-bisphosphate -> ADP + phosphatidylinositol 3,4,5-trisphosphate (class I enzyme) [Anderson 2003]; ATP + phosphatidylinositol 4-phosphate -> ADP + phosphatidylinositol 3,4-bisphosphate (class I enzyme) [Anderson 2003]; the enzyme interacts with other proteins and substrates via the pleckstrin homology PH domain, class I isozyme subgroups Ia and Ib are divided due to their mode of action and structure [Anderson 2003]
Cofactors in Mammalia: ATP [Anderson 2003]
Activators (+) in Mammalia: betagamma subunit of heterotrimeric G-proteins (direct activation, acts synergistically with Ras) [Anderson 2003]; downstream lipid products affect the enzyme activity via effectors, enzyme activation occurs via G-protein-coupled receptors, cell adhesion, and phosphorylation by tyrosine kinase, the subunits are differently sensitive, overview [Anderson 2003]; Ras (acts synergistically with betagamma subunit of heterotrimeric G-proteins) [Anderson 2003]
Inhibitors (-) in Mammalia: LY294002 (specific inhibitor) [Anderson 2003]; downstream lipid products affect the enzyme activity via effectors [Anderson 2003]; Wortmannin (specific inhibitor) [Anderson 2003]
Source tissue in Mammalia: leukocyte (isozyme Ia gamma) [Anderson 2003]; isozymes Ia alpha and beta are widely expressed in tissues [Anderson 2003]
Post-translational modification in Mammalia: phosphoprotein (phosphorylation by tyrosine kinases activates the enzyme) [Anderson 2003]
Subunits in Mammalia: dimer (1 * 85000, regulatory/adaptor subunit, + 1 * 110000, catalytic subunit) [Anderson 2003]; different splicing variants of subunits, class I isozyme subgroups Ia and Ib are divided due to their mode of action and structure, the 110 kDa catalytic subunit contains at least 4 domains, the catalytic lipid kinase domain, a PI kinase domain, a C2 phospholipid binding domain, and a Ras-binding domain, the regulatory 85 kDa subunit contains a Src homology 3 SH3 domain, 2 Src homology 2 SH2 domains, a Bcr homologue, and a proline-rich region, domain organization and functions of class I-III enzymes, overview [Anderson 2003]
Molecular weight in Mammalia: 85000 Da (1 * 85000, regulatory/adaptor subunit, + 1 * 110000, catalytic subunit) [Anderson 2003]; 110000 Da (1 * 85000, regulatory/adaptor subunit, + 1 * 110000, catalytic subunit) [Anderson 2003]
Names used in Mammalia: class I phosphoinositide 3-kinase [Anderson 2003]; PI3-kinase [Anderson 2003]

References:
[Huang 1996] Huang, M.E.; Manus, V.; Chuat, J.C.; Galibert, F. Analysis of a 62 kb DNA sequence of chromosome X reveals 36 open reading frames and a gene cluster with a counterpart on chromosome XI (1996), Yeast, 12, 869-875.
[Shibasaki 1991] Shibasaki, F.; Homma, Y.; Takenawa, T. Two types of phosphatidylinositol 3-kinase from bovine thymus. Monomer and heterodimer form (1991), J. Biol. Chem., 266, 8108-8114.
[Morgan 1990] Morgan, S.J.; Smith, A.D.; Parker, P.J. Purification and characterization of bovine brain type I phosphatidylinositol kinase (1990), Eur. J. Biochem., 191, 761-767.
[Fry 1992] Fry, M.J.; Panayotou, G.; Dhand, R.; Ruiz-Larrea, F.; Gout, I.; Nguyen, O.; Courtneidge, S.A.; Waterfield, M.D. Purification and characterization of a phosphatidylinositol 3-kinase complex from bovine brain by using phosphopeptide affinity columns (1992), Biochem. J., 288, 383-393.
[Shibasaki 1993] Shibasaki, F.; Fukui, Y.; Takenawa, T. Different properties of monomer and heterodimer forms of phosphatidylinositol 3-kinases (1993), Biochem. J., 289, 227-231.
[Gout 1992] Gout, I.; Dhand, R.; Panayotou, G.; Fry, M.J.; Hiles, I.; Otsu, M.; Waterfield, M.D. Expression and characterization of the p85 subunit of the phosphatidylinositol 3-kinase complex and a related p85 beta protein by using the baculovirus expression system (1992), Biochem. J., 288, 395-405.
[Ruiz-Larrea 1993] Ruiz-Larrea, F.; Vicendo, P.; Yaish, P.; End, P.; Panayotou, G.; Fry, M.J.; Morgan, S.J.; Thompson, A.; Parker, P.J.; Waterfield, M.D. Characterization of the bovine brain cytosolic phosphatidylinositol 3-kinase complex (1993), Biochem. J., 290, 609-616.
[Hiles 1992] Hiles, I.D.; Otsu, M.; Volinia, S.; Fry, M.J.; Gout, I.; Dhand, R.; Panayotou, G.; Ruiz-Larrea, F.; Thompson, A.; Totty, N.F.; Hsuan, J.J.; Courtneidge, S.A.; Parker, P.J.; Waterfield, M.D. Phosphatidylinositol 3-kinase: structure and expression of the 110 kd catalytic subunit (1992), Cell, 70, 419-429.
[Berggren 1993] Berggren, M.I.; Gallegos, A.; Dressler, L.A.; Modest, E.J.; Powis, G. Inhibition of the signalling enzyme phosphatidylinositol-3-kinase by antitumor ether lipid analogs (1993), Cancer Res., 53, 4297-4302.
[Chakravorty 1993] Chakravorty, A.; Joslyn, M.I.; Davis, J.S. Characterization of insulin and insulin-like growth factor-I actions in the bovine luteal cell: Regulation of receptor tyrosine kinase activity, phosphatidylinositol 3-kinase, and deoxyribonucleic acid synthesis (1993), Endocrinology, 133, 1331-1340.
[End 1993] End, P.; Gout, I.; Fry, M.J.; Panayotou, G.; Dhand, R.; Yonezawa, K.; Kasuga, M.; Waterfield, M.D. A biosensor approach to probe the structure and function of the p85a subunit of the phosphatidylinositol 3-kinase complex (1993), J. Biol. Chem., 268, 10066-10075.
[Haefner 1995] Haefner, B.; Baxter, R.; Fincham, V.J.; Downes, C.P.; Frame, M.C. Cooperation of Src homology domains in the regulated binding of phosphatidylinositol 3-kinase. A role for the Src homology 2 domain (1995), J. Biol. Chem., 270, 7937-7943.
[Sato 1996] Sato, M.; Bryant, H.U.; Dodge, J.A.; Davis, H.; Matter, W.F.; Vlahos, C.J. Effects of wortmannin analogs on bone in vitro and in vivo (1996), J. Pharmacol. Exp. Ther., 277, 543-550.
[Cafferkey 1993] Cafferkey, R.; Young, P.R.; McLaughlin, M.M.; Bergsma, D.J.; Koltin, Y.; Sathe, G.M.; Faucette, L.; Eng, W.K.; Johnson, R.K.; Livi, G.P. Dominant missense mutations in a novel yeast protein related to mammalian phosphatidylinositol 3-kinase and VPS34 abrogate rapamycin cytotoxicity (1993), Mol. Cell. Biol., 13, 6012-6023.
[Helliwell 1994] Helliwell, S.B.; Wagner, P.; Kunz, J.; Deuter-Reinhard, M.; Henriquez, R.; Hall, M.N. TOR1 and TOR2 are structurally and functionally similar but not identical phosphatidylinositol kinase homologues in yeast (1994), Mol. Biol. Cell, 5, 105-118.
[Herman 1990] Herman, P.K.; Emr, S.D. Characterization of VPS34, a gene required for vacuolar protein sorting and vacuole segregation in Saccharomyces cerevisiae (1990), Mol. Cell. Biol., 10, 6742-6754.
[Kunz 1993] Kunz, J.; Henriquez, R.; Schneider, U.; Deuter-Reinhard, M.; Movva, N.R.; Hall, M.N. Target of rapamycin in yeast, TOR2, is an essential phosphatidylinositol kinase homolog required for G1 progression (1993), Cell, 73, 585-596.
[Schu 1993] Schu, P.V.; Takegawa, K.; Fry, M.J.; Stack, J.H.; Waterfield, M.D.; Emr, S.D. Phosphatidylinositol 3-kinase encoded by yeast VPS34 gene essential for protein sorting (1993), Science, 260, 88-91.
[Welters 1994] Welters, P.; Takegawa, K.; Emr, S.D.; Chrispeels, M.J. AtVPS34, a phosphatidylinositol 3-kinase of Arabidopsis thaliana, is an essential protein with homology to a calcium-dependent lipid binding domain (1994), Proc. Natl. Acad. Sci. USA, 91, 11398-11402.
[Alaimo 2005] Alaimo, P.J.; Knight, Z.A.; Shokat, K.M. Targeting the gatekeeper residue in phosphoinositide 3-kinases (2005), Bioorg. Med. Chem., 13, 2825-2836.
[Anderson 2003] Anderson, K.E.; Jackson, S.P. Class I phosphoinositide 3-kinases (2003), Int. J. Biochem. Cell Biol., 35, 1028-1033.
[Collett 2007] Collett, G.D.; Sage, A.P.; Kirton, J.P.; Alexander, M.Y.; Gilmore, A.P.; Canfield, A.E. Axl/phosphatidylinositol 3-kinase signaling inhibits mineral deposition by vascular smooth muscle cells (2007), Circ. Res., 100, 502-509.
[He 2008] He, H.; Genovese, K.J.; Nisbet, D.J.; Kogut, M.H. Phospholipase C, phosphatidylinositol 3-kinase, and intracellular [Ca(2+)] mediate the activation of chicken HD11 macrophage cells by CpG oligodeoxynucleotide (2008), Dev. Comp. Immunol., 32, 1111-1118.
[Ashizawa 2009] Ashizawa, K.; Omura, Y.; Katayama, S.; Tatemoto, H.; Narumi, K.; Tsuzuki, Y. Intracellular signal transduction pathways in the regulation of fowl sperm motility: evidence for the involvement of phosphatidylinositol 3-kinase (PI3-K) cascade (2009), Mol. Reprod. Dev., 76, 603-610.
[Lee 2008c] Lee, Y.; Kim, E.S.; Choi, Y.; Hwang, I.; Staiger, C.J.; Chung, Y.Y.; Lee, Y. The Arabidopsis phosphatidylinositol 3-kinase is important for pollen development (2008), Plant Physiol., 147, 1886-1897.
[Lee 2008d] Lee, Y.; Bak, G.; Choi, Y.; Chuang, W.I.; Cho, H.T.; Lee, Y. Roles of phosphatidylinositol 3-kinase in root hair growth (2008), Plant Physiol., 147, 624-635.
[Liu 2016a] Liu, J.; Ji, Y.; Zhou, J.; Xing, D. Phosphatidylinositol 3-kinase promotes activation and vacuolar acidification and delays methyl jasmonate-induced leaf senescence (2016), Plant Physiol., 170, 1714-1731.
[Backer 2016] Backer, J.M. The intricate regulation and complex functions of the Class III phosphoinositide 3-kinase Vps34 (2016), Biochem. J., 473, 2251-2271 .
[Reidick 2017] Reidick, C.; Boutouja, F.; Platta, H.W. The class III phosphatidylinositol 3-kinase Vps34 in Saccharomyces cerevisiae (2017), Biol. Chem., 398, 677-685 .
[Lee 2020] Lee, H.N.; Jung, H.; Chung, T. Subcellular Localization of PI3P in Arabidopsis (2020), Methods Mol. Biol., 2177, 109-118 .
[Liu 2016b] Liu, J.; Zhou, J.; Xing, D. A pivotal role of phosphatidylinositol 3-kinase in delaying of methyl jasmonate-induced leaf senescence (2016), Plant Signal. Behav., 11, e1147642 .